Data on one enzyme class from the literature (BRENDA) (part 7 of 7)
Reaction: GlcNAc-MurNAc-L-Ala-D-isoglutaminyl-meso-diaminopimelyl-D-Ala-D-Ala + H2O = N-acetylglucosaminyl-N-acetylmuramic acid + L-Ala-D-isoglutaminyl-meso-diaminopimelyl-D-Ala-D-Ala

Enzyme: EC 3.5.1.28: N-acetylmuramoyl-L-alanine amidase.
Names used:
- N-acetylmuramoyl-L-alanine amidase (activity of a bifunctional autolysin); Staphylococcus lugdunensis [Bourgeois 2009]
- N-acetylmuramoyl-l-alanine amidase B; Pseudomonas aeruginosa [Scheurwater 2007]
- N-acetylmuramyl-L-alanine amidase; Borreliella burgdorferi, Bacillus subtilis, Bacillus cereus phage [Yang 2009, Litzinger 2010, Park 2012]
- N-acetylmuranyl-L-alanine amidase; Bacillus amyloliquefaciens [Zhang 2024]
- Nacetylmuramoyl-L-alanine amidase activity; Lysobacter sp. [Tsfasman 2007]
- NAM-amidase; Streptococcus pneumoniae [Domenech 2011]
- NAMLA amidase; Clostridium perfringens [Tillman 2013]
- NAMLAA; Homo sapiens, Clostridium perfringens [Zhang 2005, Tillman 2013]
- Npun_F1846; Nostoc punctiforme [Buettner 2016]
- peptidoglycan amidase; Clostridium perfringens [Tillman 2013]
- peptidoglycan aminohydrolase; Clostridium perfringens [Tillman 2013]
- Peptidoglycan hydrolase; Rickettsia conorii [Patel 2020]
- peptidoglycan recognition protein 2; Homo sapiens [Zhang 2005]
- peptidoglycan recognition protein SC1a; Drosophila melanogaster [Garver 2006]
- peptidoglycan recognition protein-L; Homo sapiens [Wang 2003]
- PG amidase; Rickettsia conorii [Patel 2020]
- PGLYRP2; Homo sapiens [Zhang 2005]
- PGRP; Drosophila melanogaster [Garver 2006]
- PGRP-L; Homo sapiens [Wang 2003]
- PGRP-S4; Bombyx mori [Yang 2017]
- PGRP-SB1; Drosophila melanogaster [Mellroth 2006, Mellroth 2003]
- phage endolysin; Clostridium phage phiCP39-O, Clostridium phage phiCP26F [Swift 2015]
- phi26F_gp22; Clostridium phage phiCP26F [Swift 2015]
- phiCP26F endolysin; Clostridium phage phiCP26F [Swift 2015]
- phiGVE2 endolysin; Geobacillus virus E2 [Swift 2015]
- PlyCP26F; Clostridium phage phiCP26F [Swift 2015]
- PlyCP39O; Clostridium phage phiCP39-O [Swift 2015]
- PlyCpAmi; Clostridium perfringens [Tillman 2013]
- PlyGRCS; Staphylococcus phage GRCS [Linden 2015]
- PlyPl23; Paenibacillus phage phiIBB_P123 [Oliveira 2015]
- RC0497; Rickettsia conorii [Patel 2020]
- RS15875; Bacillus thuringiensis [Chen 2018]
- Rv3717; Mycobacterium tuberculosis, Mycolicibacterium smegmatis [Prigozhin 2013, Senzani 2017]
- SA97_036; Staphylococcus phage SA97 [Chang 2017]
- short peptidoglycan recognition protein 4; Bombyx mori [Yang 2017]
- Skl; Streptococcus mitis [Llull 2006]
- Sle1; Staphylococcus aureus [Kajimura 2005]
- SleC; Clostridium perfringens [Kumazawa 2007]
- spore cortex lytic enzyme; Bacillus anthracis [Wu 2015]

References:
[Wang 2003] Wang, Z.M.; Li, X.; Cocklin, R.R.; Wang, M.; Fukase, K.; Inamura, S.; Kusumoto, S.; Gupta, D.; Dziarski, R. Human peptidoglycan recognition protein-L is an N-acetylmuramoyl-L-alanine amidase (2003), J. Biol. Chem., 278, 49044-49052.
[Mellroth 2006] Mellroth, P.; Steiner, H. PGRP-SB1: an N-acetylmuramoyl L-alanine amidase with antibacterial activity (2006), Biochem. Biophys. Res. Commun., 350, 994-999.
[Zhang 2005] Zhang, Y.; Van der Fits, L.; Voerman, J.S.; Melief, M.; Laman, J.D.; Wang, M.; Wang, H.; Wang, M.; Li, X.; Walls, C.D.; Gupta, D.; Dziarski, R. Identification of serum N-acetylmuramoyl-L-alanine amidase as liver peptidoglycan recognition protein 2 (2005), Biochim. Biophys. Acta, 1752, 34-46.
[Llull 2006] Llull, D.; Lopez, R.; Garcia, E. Skl, a novel choline-binding N-acetylmuramoyl-L-alanine amidase of Streptococcus mitis SK137 containing a CHAP domain (2006), FEBS Lett., 580, 1959-1964.
[Mellroth 2003] Mellroth, P.; Karlsson, J.; Steiner, H. A scavenger function for a Drosophila peptidoglycan recognition protein (2003), J. Biol. Chem., 278, 7059-7064.
[Kajimura 2005] Kajimura, J.; Fujiwara, T.; Yamada, S.; Suzawa, Y.; Nishida, T.; Oyamada, Y.; Hayashi, I.; Yamagishi, J.; Komatsuzawa, H.; Sugai, M. Identification and molecular characterization of an N-acetylmuramyl-L-alanine amidase Sle1 involved in cell separation of Staphylococcus aureus (2005), Mol. Microbiol., 58, 1087-1101.
[Tsfasman 2007] Tsfasman, I.M.; Sitkin, B.V.; Lysanskaya, V.Y.; Stepnaya, O.A.; Kulaev, I.S. Substrate specificity and some physicochemical properties of autolytic enzymes of the bacterium Lysobacter sp. XL 1 (2007), Biochemistry, 72, 760-765.
[Kumazawa 2007] Kumazawa, T.; Masayama, A.; Fukuoka, S.; Makino, S.; Yoshimura, T.; Moriyama, R. Mode of action of a germination-specific cortex-lytic enzyme, SleC, of Clostridium perfringens S40 (2007), Biosci. Biotechnol. Biochem., 71, 884-892.
[Garver 2006] Garver, L.S.; Wu, J.; Wu, L.P. The peptidoglycan recognition protein PGRP-SC1a is essential for Toll signaling and phagocytosis of Staphylococcus aureus in Drosophila (2006), Proc. Natl. Acad. Sci. USA, 103, 660-665.
[Scheurwater 2007] Scheurwater, E.M.; Pfeffer, J.M.; Clarke, A.J. Production and purification of the bacterial autolysin N-acetylmuramoyl-l-alanine amidase B from Pseudomonas aeruginosa (2007), Protein Expr. Purif., 56, 128-137.
[Bourgeois 2009] Bourgeois, I.; Camiade, E.; Biswas, R.; Courtin, P.; Gibert, L.; Goetz, F.; Chapot-Chartier, M.P.; Pons, J.L.; Pestel-Caron, M. Characterization of AtlL, a bifunctional autolysin of Staphylococcus lugdunensis with N-acetylglucosaminidase and N-acetylmuramoyl-l-alanine amidase activities (2009), FEMS Microbiol. Lett., 290, 105-113.
[Yang 2009] Yang, Y.; Li, C. Transcription and genetic analyses of a putative N-acetylmuramyl-L-alanine amidase in Borrelia burgdorferi (2009), FEMS Microbiol. Lett., 290, 164-173.
[Litzinger 2010] Litzinger, S.; Duckworth, A.; Nitzsche, K.; Risinger, C.; Wittmann, V.; Mayer, C. Muropeptide rescue in Bacillus subtilis involves sequential hydrolysis by beta-N-acetylglucosaminidase and N-acetylmuramyl-L-alanine amidase (2010), J. Bacteriol., 192, 3132-3143.
[Domenech 2011] Domenech, M.; Garcia, E.; Moscoso, M. In vitro destruction of Streptococcus pneumoniae biofilms with bacterial and phage peptidoglycan hydrolases (2011), Antimicrob. Agents Chemother., 55, 4144-4148.
[Park 2012] Park, J.; Yun, J.; Lim, J.A.; Kang, D.H.; Ryu, S. Characterization of an endolysin, LysBPS13, from a Bacillus cereus bacteriophage (2012), FEMS Microbiol. Lett., 332, 76-83.
[Tillman 2013] Tillman, G.; Simmons, M.; Garrish, J.; Seal, B. Expression of a Clostridium perfringens genome-encoded putative N-acetylmuramoyl-L-alanine amidase as a potential antimicrobial to control the bacterium (2013), Arch. Microbiol., 195, 675-681.
[Prigozhin 2013] Prigozhin, D.M.; Mavrici, D.; Huizar, J.P.; Vansell, H.J.; Alber, T. Structural and biochemical analyses of Mycobacterium tuberculosis N-acetylmuramyl-L-alanine amidase Rv3717 point to a role in peptidoglycan fragment recycling (2013), J. Biol. Chem., 288, 31549-31555.
[Chen 2018] Chen, X.; Gao, T.; Peng, Q.; Zhang, J.; Chai, Y.; Song, F. Novel cell wall hydrolase CwlC from Bacillus thuringiensis is essential for mother cell lysis (2018), Appl. Environ. Microbiol., 84, e02640-17 .
[Chang 2017] Chang, Y.; Ryu, S. Characterization of a novel cell wall binding domain-containing Staphylococcus aureus endolysin LysSA97 (2017), Appl. Microbiol. Biotechnol., 101, 147-158 .
[Linden 2015] Linden, S.; Zhang, H.; Heselpoth, R.; Shen, Y.; Schmelcher, M.; Eichenseher, F.; Nelson, D. Biochemical and biophysical characterization of PlyGRCS, a bacteriophage endolysin active against methicillin-resistant Staphylococcus aureus (2015), Appl. Microbiol. Biotechnol., 99, 741-752 .
[Patel 2020] Patel, J.G.; Narra, H.P.; Sepuru, K.M.; Sahni, A.; Golla, S.R.; Sahni, A.; Singh, A.; Schroeder, C.L.C.; Chowdhury, I.H.; Popov, V.L.; Sahni, S.K. Evolution, purification, and characterization of RC0497 a peptidoglycan amidase from the prototypical spotted fever species Rickettsia conorii (2020), Biol. Chem., 401, 249-262c .
[Wu 2015] Wu, X.; Grover, N.; Paskaleva, E.E.; Mundra, R.V.; Page, M.A.; Kane, R.S.; Dordick, J.S. Characterization of the activity of the spore cortex lytic enzyme CwlJ1 (2015), Biotechnol. Bioeng., 112, 1365-1375 .
[Buettner 2016] Buettner, F.M.; Faulhaber, K.; Forchhammer, K.; Maldener, I.; Stehle, T. Enabling cell-cell communication via nanopore formation structure, function and localization of the unique cell wall amidase AmiC2 of Nostoc punctiforme (2016), FEBS J., 283, 1336-1350 .
[Yang 2017] Yang, P.J.; Zhan, M.Y.; Ye, C.; Yu, X.Q.; Rao, X.J. Molecular cloning and characterization of a short peptidoglycan recognition protein from silkworm Bombyx mori (2017), Insect Mol. Biol., 26, 665-676 .
[Oliveira 2015] Oliveira, A.; Leite, M.; Kluskens, L.D.; Santos, S.B.; Melo, L.D.; Azeredo, J. The first Paenibacillus larvae bacteriophage endolysin (PlyPl23) with high potential to control american foulbrood (2015), PLoS ONE, 10, e0132095 .
[Senzani 2017] Senzani, S.; Li, D.; Bhaskar, A.; Ealand, C.; Chang, J.; Rimal, B.; Liu, C.; Joon Kim, S.; Dhar, N.; Kana, B. An Amidase_3 domain-containing N-acetylmuramyl-L-alanine amidase is required for mycobacterial cell division (2017), Sci. Rep., 7, 1140 .
[Swift 2015] Swift, S.M.; Seal, B.S.; Garrish, J.K.; Oakley, B.B.; Hiett, K.; Yeh, H.Y.; Woolsey, R.; Schegg, K.M.; Line, J.E.; Donovan, D.M. A thermophilic phage endolysin fusion to a Clostridium perfringens-specific cell wall binding domain creates an anti-Clostridium antimicrobial with improved thermostability (2015), Viruses, 7, 3019-3034 .
[Zhang 2024] Zhang, J.; Lu, F.; Li, M. Identification and investigation of the effects of N-acetylmuramoyl-L-alanine amidase in Bacillus amyloliquefaciens for the cell lysis and heterologous protein production (2024), Int. J. Biol. Macromol., 256, 128468.